Possible Homo sapiens genes, matched automatically to the figure's text: TGFBR3, STAT3, TGFB3, TGFB2, TGFBR2, SMAD4, TGFB1, TGFBR1

Caption: Role of epithelial STAT3 in driving stromal remodelling and tumour tension. Loss-of-function mutations in the TGF-β signalling pathway, either at the receptor level or further downstream (SMAD4), lead to impaired TGF-β signalling (a). This specific genetic signature results in increased STAT3 activity (b), leading to both cancer cell autonomous and nonautonomous effects. Within the epithelial compartment, phosphorylation of actomyosins causes increased contractility and tumour tension (c), whereas epithelial STAT3 activation models the surrounding stroma by increasing fibrosis and ECM stiffness, and modulating immune cell infiltration (d). Altogether, these epithelial and stromal changes drive tumour progression and lead to shorter survival (e)
Paper: Building up the tension between the epithelial and stromal compartment in pancreatic ductal adenocarcinoma. G Biffi, et al. Cell Death Differ. 2016 Aug;23(8):1265-1266. PMC4947673, F1
Pathway figure: Role of epithelial STAT3 in driving stromal remodelling and tumour tension
